# Straboviridae exonuclease
KEGG ortholog K27644

[Functional classification]
- KEGG Orthology (KO) > Not Included in Pathway or Brite > Unclassified: genetic information processing > Viral proteins
